Organism: Homo sapiens

Regulation collected from pathway and interaction resources:
1. Signalling regulators without a cited paper, each acts on [this complex]: SHH [CellPhoneDB]

Intercellular roles and location: adhesion, cell adhesion, cell surface, extracellular, plasma membrane, plasma membrane transmembrane, receptor, transmembrane

Target: BOC+PTCH2
Identifier: complex of Q9BWV1_Q9Y6C5